Type: protein
Organism: Homo sapiens

Targets:
- [this protein] up-regulates the activity of ADCY1 by binding. PMID 21303898
- [this protein] up-regulates the activity of ADCY3 by binding. PMID 23817016
- [this protein] up-regulates the activity of ADCY5 by binding. PMID 21303898
- [this protein] up-regulates the activity of Adenylate_cyclase (protein family) by binding. PMID 21303898
- [this protein] up-regulates the activity of RIC8B by binding. PMID 33802009

Regulator: GNAL
Identifier: P38405
Protein name: Guanine nucleotide-binding protein G(olf) subunit alpha